Pathway figure: Targeting PI3K/Akt/mTOR pathway in cancer
Paper: Targeting PI3K in cancer: mechanisms and advances in clinical trials. Jing Yang, et al. Mol Cancer. 2019;18:26. PMC6379961, Fig. 2
Automatic matches of the figure's words to Homo sapiens gene names (unchecked): AKT2, AMELX, PIK3CG, PIK3R3, AKT3, AKT1, PIK3CA, PIK3CB, PIK3CD, PIK3R5, PIK3R4, PIK3R6, MTOR
